Enzyme: GRK6
Species: Rattus norvegicus
Database: iPTMnet
Note: the organism is that of the substrates

Substrates (phosphorylation sites) (1):
- Bdkrb2 (bradykinin receptor B2): S378 (UniProt); S380 (UniProt); PMID 10085087
